Ligand: analog 32 [PMID:18543899]
Type: peptide

Targets:
1. SST2 receptor [SSTR2] (antagonist; pIC50 8.9; human; PMID 18543899)
2. SST4 receptor [SSTR4] (antagonist; pIC50 6.3; human; PMID 18543899)